E3 ubiquitin ligase: YDR306C (Pfu1p)
Species: Saccharomyces cerevisiae
Database: UbiBrowser, known E3 ligase substrates
Description: E3 family: Other

Substrates (1):
- PFU1 (Pfu1p): PMID 22199232
